Possible Danio rerio genes, matched automatically to the figure's text: hhip, npy, srsf1a, ptenb, sparc, dlx4b, pitx2, vangl2, ventx, axin1, dvl2, invs, rock2b, zic3, foxd3, lef1, wnt4b, pax3a, wnt2ba, inka1a, nrp1a, nrp2b, sema3fa, psen2, hgfa, fzd8a, sfrp1a, dkk2, neurod4, gli2a, shha, ascl1a, tfap2c, atoh7, shhb, hes4
Possible Homo sapiens genes, matched automatically to the figure's text: HHIP, NODAL, NPY, SPARC, PITX2, VANGL2, AXIN1, DVL2, INVS, SMARCA4, ZIC3, FOXD3, LEF1, TNC, PSEN2, DKK2, NEUROD4, TFAP2C, ATOH7
Possible Mus musculus genes, matched automatically to the figure's text: Hhip, Nodal, Npy, Sparc, Pitx2, Vangl2, Axin1, Dvl2, Invs, Smarca4, Zic3, Foxd3, Lef1, Tnc, Psen2, Dkk2, Neurod4, Tfap2c, Atoh7

Caption: Target genes are grouped based on their signaling pathway or functions. Changes in expression in microarray are represented by red and green backgrounds for up- and down-regulation respectively.
Paper: Genome Wide Analysis Reveals Zic3 Interaction with Distal Regulatory Elements of Stage Specific Developmental Genes in Zebrafish. Cecilia L. Winata, et al. PLoS Genet. 2013 Oct;9(10):e1003852. PMC3814314, F6
Pathway figure: Genome Wide Analysis Reveals Zic3 Interaction with Distal Regulatory Elements of Stage Specific Developmental Genes in Zebrafish
